Pathway figure: Gibberellic acid derived from the plastidial MEP pathway is involved in the accumulation of Bamboo mosaic virus
Paper: The gibberellic acid derived from the plastidial MEP pathway is involved in the accumulation of Bamboo mosaic virus . Ying‐Ping Huang, et al. New Phytol. 2022 Aug;235(4):1543-1557. PMC9543464, F10

Caption: A schematic representation of the chloroplast MEP pathway involved in Bamboo mosaic virus (BaMV) accumulation. The product IPP of the MEP pathway was converted to GGPP by GGPPS2 and then via the gibberellic acid (GA) synthesis pathway to synthesize GA. GA could upregulate GA‐response genes that might include BaMV accumulation‐assistance factors, such as CA and FNR. The arrows are the metabolic steps in the MEP pathway and their downstream products, including the GA biosynthesis. The arrows in red are the steps involved in BaMV accumulation. The blunt‐ended arrow represents the enzyme inhibitor. FSM, fosmidomycin. Enzymes: DXS, 1‐deoxy‐d‐xylulose‐5‐phosphate synthase; DXR, 1‐deoxy‐d‐xylulose 5‐phosphate reductoisomerase; CMS, 4‐diphosphocytidyl‐2‐C‐methyl‐d‐erythritol synthase; CMK, 4‐diphosphocytidyl‐2‐C‐methylerythritol kinase; MCS, 2‐C‐methyl‐d‐erythritol 2,4‐cyclodiphosphate synthase; HDS, 4‐hydroxy‐3‐methylbut‐2‐en‐1‐yl diphosphate synthase; HDR, 1‐hydroxy‐2‐methyl‐butenyl 4‐diphosphate reductase; GGPPS2, geranylgeranyl pyrophosphate synthase 2; GGPPS11, geranylgeranyl pyrophosphate synthase 11; CPS, ent‐copalys diphosphate synthase; KS, ent‐kaurene synthase; KO, ent‐kaurene oxidase; KAO, ent‐kaurenoic acid oxidase; CA, carbonic anhydrase; FNR, ferredoxin‐NADP+ oxidoreductase. Metabolites: G3P, d‐glyceraldehyde 3‐phosphate; DXP, 1‐deoxy‐d‐xylulose 5‐phosphate; MEP, 2‐C‐methyl‐d‐erythritol 4‐phosphate; CDP‐ME, 4‐diphosphocytidyl‐2‐C‐methyl‐d‐erythritol; CDP‐MEP, 2‐phospho‐4‐diphosphocytidyl‐2‐C‐methyl‐d‐erythritol; ME‐cPP, 2‐C‐methyl‐d‐erythritol 2,4‐cyclodiphosphate; HMBPP, 1‐hydroxy‐2‐methyl‐2‐(E)‐butenyl 4‐diphosphate. IPP, isopentenyl diphosphate; DMAPP, dimethylallyl pyrophosphate; GGPP, geranylgeranyl pyrophosphate; ent‐CDP, ent‐copalys diphosphate.
